Regulon: FruR regulon
Organism: Bacillus subtilis 168
Source: DBTBS 4.1
Positions: relative to the transcription start
repression of the hexuronate utilization operon (uxaC-yjmBCD-uxuA-yjmf-exuTR-uxaBA)
Regulator gene: transcriptional regulator (DeoR family)
Factor type: LacI family

Repressed targets (3):
Operon fruRKA
  - fruR, transcriptional regulator (DeoR family): Kunst F, et al. (1997): Unknown
  - fruK, fructose-1-phosphate kinase
  - fruA, phosphotransferase system (PTS) fructose-specific enzyme IIABC component
